Reaction: Methionyl-Phenylalanyl-Arginine [side 1] = Methionyl-Phenylalanyl-Arginine [side 2]
Mass and charge balanced. Transport between compartments.
Compounds:
- Methionyl-Phenylalanyl-Arginine (MNXM744799; biggM:metphearg), C20H33N6O4S, charge 1, SMILES CSCC[C@@H](N)C(=O)N[C@@H](CC1=CC=CC=C1)C(=O)N[C@H](CCCNC(N)=[NH2+])C(=O)O

The same reaction in each source database:
- BiGG: Methionyl-Phenylalanyl-Arginine [model boundary] = Methionyl-Phenylalanyl-Arginine [extracellular]

Names: Exchange of MetPheArg

Source identifiers: BiGG EX_metphearg_e
MetaNetX MNXR156929
